Adenosylcobalamin biosynthesis in Clostridium perfringens (strain 13 / Type A)

Class: Cofactor biosynthesis

Member: Cobalt transport protein CbiN, gene cbiN (CPE0193), UniProt Q8XNY9
  Location: Cell membrane; Multi-pass membrane protein
  Function: Part of the energy-coupling factor (ECF) transporter complex CbiMNOQ involved in cobalt import.
  Evidence for the pathway: by sequence model
Member: Cobalamin biosynthesis protein CobD, gene cobD (CPE1039), UniProt Q8XLK2
  Location: Cell membrane; Multi-pass membrane protein
  Function: Converts cobyric acid to cobinamide by the addition of aminopropanol on the F carboxylic group.
  Evidence for the pathway: by sequence model
Member: Cobyric acid synthase, gene cobQ (CPE1045), UniProt Q8XLJ6
  Function: Catalyzes amidations at positions B, D, E, and G on adenosylcobyrinic A,C-diamide. NH(2) groups are provided by glutamine, and one molecule of ATP is hydrogenolyzed for each amidation.
  Evidence for the pathway: by sequence model

Sub-pathway: cob(II)yrinate a,c-diamide from sirohydrochlorin (anaerobic route)
Step 6 of 10: Cobalt-precorrin-5B C(1)-methyltransferase, gene cbiD (CPE1226), UniProt Q8XL16, EC 2.1.1.195
  Co-precorrin-5B + S-adenosyl-L-methionine = Co-precorrin-6A + S-adenosyl-L-homocysteine [RHEA:26285]
  Evidence for the pathway: by sequence model

Sub-pathway: adenosylcobalamin from cob(II)yrinate a,c-diamide
Step 7 of 7: Adenosylcobinamide-GDP ribazoletransferase, gene cobS (CPE1036), UniProt Q8XLK5, EC 2.7.8.26
  alpha-ribazole + adenosylcob(III)inamide-GDP = adenosylcob(III)alamin + GMP + H(+) [RHEA:16049]
  alpha-ribazole 5'-phosphate + adenosylcob(III)inamide-GDP = adenosylcob(III)alamin 5'-phosphate + GMP + H(+) [RHEA:23560]
  Cofactors: Mg(2+)
  Location: Cell membrane; Multi-pass membrane protein
  Function: Joins adenosylcobinamide-GDP and alpha-ribazole to generate adenosylcobalamin (Ado-cobalamin). Also synthesizes adenosylcobalamin 5'-phosphate from adenosylcobinamide-GDP and alpha-ribazole 5'-phosphate.
  Evidence for the pathway: by sequence model
